Regulon: PP0486 regulon
Organism: Pseudomonas putida KT2440
Source: RegPrecise 3
Regulator type: Transcription factor
Size: 3 genes in 2 operons
Method: comparative genomics reconstruction; positions are relative to the first gene's start codon
Biological process: Metabolite transport
Regulator family: GntR/MocR
Regulator locus tag: PP0486
Regulog: PP0486 - Pseudomonadaceae

Regulated operons:
- PP0486. Sites: ATTGAGTCGATTCAAT at -74 (score 6.3); ATAAATTCAACTCAAT at -53 (score 4.7). Genes: PP0486: Transcriptional regulator, GntR family domain / Aspartate aminotransferase (EC 2.6.1.1).
- COG0730-COG4221. Sites: ATTGAGTTGAATTTAT at -109 (score 4.7); ATTGAATCGACTCAAT at -88 (score 6.3). Genes: COG0730 (PP0487): Membrane protein; COG4221 (PP0488): Short-chain dehydrogenase/reductase SDR( EC:1.1.1.276 ).
